Caption: The postulated mechanism of tocotrienol in protecting against glucocorticoid-induced osteoporosis. Tocotrienol can increase OPG secretion by osteoblasts and reduce RANKL secretion by osteoblasts, fibroblasts and immune cells, thus reducing osteoclasts formation. Tocotrienol may also suppress osteoclast formation directly. In addition, tocotrienol can reduce DKK1 and sclerostin levels; thus, the Wnt signalling pathway and osteogenesis are not inhibited.
Paper: Tocotrienol as a Protecting Agent against Glucocorticoid-Induced Osteoporosis: A Mini Review of Potential Mechanisms. Sophia Ogechi Ekeuku, et al. Molecules. 2022 Sep;27(18):5862. PMC9506150, F2
Pathway figure: Tocotrienol as a Protecting Agent against Glucocorticoid-Induced Osteoporosis: A Mini Review of Potential Mechanisms
